a 1-acyl-sn-glycero-3-phosphoethanolamine + (5Z,8Z,11Z,14Z)-eicosatetraenoyl-CoA = 1-acyl-2-(5Z,8Z,11Z,14Z)-eicosatetraenoyl-sn-glycero-3-phosphoethanolamine + CoA
Rhea reaction RHEA:37575

Left side:
- a 1-acyl-sn-glycero-3-phosphoethanolamine [1-acyl-sn-glycero-3-phosphoethanolamine zwitterion]: CHEBI:64381; formula C6H13NO7PR, charge 0; SMILES [1*]C(=O)OC[C@@H](O)COP(=O)([O-])OCC[NH3+]
- (5Z,8Z,11Z,14Z)-eicosatetraenoyl-CoA [arachidonoyl-CoA(4−)]: CHEBI:57368; formula C41H62N7O17P3S, charge -4; SMILES CCCCC/C=C\C/C=C\C/C=C\C/C=C\CCCC(=O)SCCNC(=O)CCNC(=O)[C@H](O)C(C)(C)COP(=O)([O-])OP(=O)([O-])OC[C@H]1O[C@@H](n2cnc3c(N)ncnc32)[C@H](O)[C@@H]1OP(=O)([O-])[O-]
Right side:
- 1-acyl-2-(5Z,8Z,11Z,14Z)-eicosatetraenoyl-sn-glycero-3-phosphoethanolamine [1-acyl-2-arachidonoyl-sn-glycero-3-phosphoethanolamine zwitterion]: CHEBI:75067; formula C26H43NO8PR, charge 0; SMILES *C(=O)OC[C@H](COP(=O)([O-])OCC[NH3+])OC(=O)CCC/C=C\C/C=C\C/C=C\C/C=C\CCCCC
- CoA [coenzyme A(4−)]: CHEBI:57287; formula C21H32N7O16P3S, charge -4; SMILES CC(C)(COP(=O)([O-])OP(=O)([O-])OC[C@H]1O[C@@H](n2cnc3c(N)ncnc32)[C@H](O)[C@@H]1OP(=O)([O-])[O-])[C@@H](O)C(=O)NCCC(=O)NCCS
Reaction SMILES (left to right): [1*]C(=O)OC[C@@H](O)COP(=O)([O-])OCC[NH3+].CCCCC/C=C\C/C=C\C/C=C\C/C=C\CCCC(=O)SCCNC(=O)CCNC(=O)[C@H](O)C(C)(C)COP(=O)([O-])OP(=O)([O-])OC[C@H]1O[C@@H](N2C=NC3=C2N=CN=C3N)[C@H](O)[C@@H]1OP(=O)([O-])[O-]>>*C(=O)OC[C@H](COP(=O)([O-])OCC[NH3+])OC(=O)CCC/C=C\C/C=C\C/C=C\C/C=C\CCCCC.CC(C)(COP(=O)([O-])OP(=O)([O-])OC[C@H]1O[C@@H](N2C=NC3=C2N=CN=C3N)[C@H](O)[C@@H]1OP(=O)([O-])[O-])[C@@H](O)C(=O)NCCC(=O)NCCS
Status: approved, chemically balanced.
Gene Ontology function: GO:0106262 1-acylglycerophosphoethanolamine O-acyltransferase activity
Specific form of: a 1-acyl-sn-glycero-3-phosphoethanolamine + an acyl-CoA = a 1,2-diacyl-sn-glycero-3-phosphoethanolamine + CoA (RHEA:32995)
General form of 1 reaction(s):
- 1-(10Z-heptadecenoyl)-sn-glycero-3-phosphoethanolamine + (5Z,8Z,11Z,14Z)-eicosatetraenoyl-CoA = 1-(10Z-heptadecenoyl)-2-(5Z,8Z,11Z,14Z-eicosatetraenoyl)-sn-glycero-3-phosphoethanolamine + CoA (RHEA:64204)

Enzymes curated in Swiss-Prot (6 proteins, 4 organisms):
- Homo sapiens (Human): LPCAT4, Lysophospholipid acyltransferase LPCAT4 (Q643R3; physiological direction left-to-right; experimental; PMID:18458083); LPCAT3, Lysophospholipid acyltransferase 5 (Q6P1A2; physiological direction left-to-right; experimental; PMID:18782225)
- Bos taurus (Bovine): LPCAT3, Lysophospholipid acyltransferase 5 (Q3SZL3; physiological direction left-to-right; by similarity)
- Mus musculus (Mouse): Lpcat4, Lysophospholipid acyltransferase LPCAT4 (Q6NVG1; physiological direction left-to-right; by similarity); Lpcat3, Lysophospholipid acyltransferase 5 (Q91V01; physiological direction left-to-right; by similarity)
- Rattus norvegicus (Rat): Lpcat3, Lysophospholipid acyltransferase 5 (Q5FVN0; physiological direction left-to-right; by similarity)

Literature: PMID:18782225, PMID:18458083
